Regulator: ZNF22 (zinc finger protein 22)
Species: Homo sapiens
Database: CollecTRI2
Regulator class: DNA-binding transcription factor
Content: signed links from curated resources and from text mining of abstracts (ExTRI2); counts in brackets are statements of an increase or a decrease

Repressed targets (3):
- CLDN5 (claudin 5): ExTRI2; PMID 36518188
- OCLN (occludin): ExTRI2; PMID 36518188
- TJP1 (tight junction protein 1): ExTRI2; PMID 36518188

Targets with no sign in the literature, given a negative sign by the database's default rules (1):
- EPHA7 (EPH receptor A7): ExTRI2; PMID 31685980
